# Translocase
Organism: Homo sapiens
Source: UniProt keyword, keyword

Members (104):
ABCA1, ABCA10, ABCA12, ABCA13, ABCA2, ABCA3, ABCA4, ABCA5, ABCA6, ABCA7, ABCA8, ABCA9, ABCB1, ABCB10, ABCB11, ABCB4, ABCB5, ABCB6, ABCB9, ABCC1, ABCC10, ABCC11, ABCC2, ABCC3, ABCC4, ABCC5, ABCC6, ABCD1, ABCD2, ABCD3, ABCD4, ABCG1, ABCG2, ABCG4, ABCG5, ABCG8, ATAD1, ATP10A, ATP10B, ATP10D, ATP11A, ATP11B, ATP11C, ATP12A, ATP13A1, ATP13A2, ATP13A3, ATP13A4, ATP13A5, ATP1A1
ATP1A2, ATP1A3, ATP1A4, ATP2A1, ATP2A2, ATP2A3, ATP2B1, ATP2B2, ATP2B3, ATP2B4, ATP2C1, ATP2C2, ATP4A, ATP5F1A, ATP5F1B, ATP6V1A, ATP7A, ATP7B, ATP8A1, ATP8A2, ATP8B1, ATP8B2, ATP8B3, ATP8B4, ATP9A, ATP9B, CYB561, CYB561A3, CYB561D1, CYB561D2, CYBRD1, CYC1, MT-CO1, MT-CO2, MT-CO3, MT-ND1, MT-ND2, MT-ND3, MT-ND4, MT-ND4L, MT-ND5, MT-ND6, NDUFS1, NDUFS2, NDUFS3, NDUFS7, NDUFS8, NDUFV1, NDUFV2, NNT
RALBP1, TAP1, TAP2, UQCRFS1